Candidate Homo sapiens genes, from OCR of the figure and alias matching: THPO, IL15, LEP, PTPN6, IL4R, CBL, CBLC, CBLB, SOCS7, JAK1, PIAS2, IFNG, PTPN11, STAM, STAM2, CISH, PIK3CA, EP300, CREBBP, STAT1, GRB2, PIM1, AKT1, AKT2, AKT3, IRF9, MYC, SOS2, SOST, SPRED1, SPRED2, SPRED3, SPRY4, SPRY1, SPRY2

Caption: . Boolean Network of the Jak-STAT signalling pathway.
Paper: A Network-Based Data Integration Approach to Support Drug Repurposing and Multi-Target Therapies in Triple Negative Breast Cancer. Francesca Vitali, et al. PLoS One. 2016;11(9):e0162407. PMC5025072, Fig 5
Pathway figure: Network-Based Data Integration Approach to Support Drug Repurposing and Multi-Target Therapies in Triple Negative Breast Cancer
